Ortholog: outer membrane protein, copper/silver efflux system
KEGG ortholog K07796
Symbol: cusC, silC

Pathways:
- Two-component system (map02020)

Functional classification:
- KEGG Orthology (KO) > Brite Hierarchies > Protein families: signaling and cellular processes > Transporters
- Transporters > Other transporters > Pores ion channels

Genes in model organisms:
- Escherichia coli K-12 MG1655: cusC

Cross-references:
- COG: COG1538
- TC: 1.B.17.3.4 1.B.17.3.5

References:
- Bagai I et al. Substrate-linked conformational change in the periplasmic component of a Cu(I)/Ag(I) efflux system. J Biol Chem 282:35695-702 (2007) doi:10.1074/jbc.M703937200
- Outten FW et al. The independent cue and cus systems confer copper tolerance during aerobic and anaerobic growth in Escherichia coli. J Biol Chem 276:30670-7 (2001) doi:10.1074/jbc.M104122200
